Phosphatase: PTPN9 (protein tyrosine phosphatase non-receptor type 9)
Species: Homo sapiens
Database: DEPOD

Protein substrates and sites (3):
- NSF (N-ethylmaleimide sensitive factor, vesicle fusing ATPase): (in vivo); PMID 15322554
- ERBB2 (erb-b2 receptor tyrosine kinase 2): (in vivo); PMID 20335174
- EGFR (epidermal growth factor receptor): (in vivo); PMID 20335174
